Curated chemical-gene interactions, Comparative Toxicogenomics Database
Organism: Mus musculus

Effects on cell and tissue processes:
- [Dextran Sulfate affects citrate metabolic process] which results in decreased abundance of the compound, in Testis (PMID 35093514)

Compound: 2-methylcitric acid (MeSH C031605)
